Reaction: L-lysine (MNXM1364268) + a carboxylate (MNXM739611) = an N(6)-acyl-L-lysine (MNXM5227) + H2O (WATER)
Not balanced or not checked.
Compounds:
- L-lysine (MNXM1364268; chebi:32551), C6H15N2O2, charge 1, SMILES [NH3+]CCCC[C@H]([NH3+])C(=O)[O-]
- a carboxylate (MNXM739611; chebi:29067), CO2*, charge -1, SMILES [*]C(=O)[O-]
- an N(6)-acyl-L-lysine (MNXM5227; chebi:57691), C7H13N2O3*, charge 0, SMILES [*]C(=O)NCCCC[C@H]([NH3+])C(=O)[O-]
- H2O (WATER; mnx:WATER), H2O, charge 0, SMILES [H]O[H]

The same reaction in each source database:
- Rhea: an N(6)-acyl-L-lysine + H2O = a carboxylate + L-lysine

Names: acyl-lysine deacylase
EC numbers: 3.5.1.17 (acyl-lysine deacylase)
Source identifiers: Rhea 24548
MetaNetX MNXR166359
